MNXR122550: reaction in the MetaNetX namespace

Reaction: a reduced two electron carrier + C.I. Natural Red 20 = Deoxyshikonin + Acceptor + H2O
Not balanced or not checked.

The same reaction in each source database:
- MetaCyc RXN-8924: deoxyshikonin + H2O + an oxidized electron carrier => shikonin + a reduced two electron carrier
